Molecular Profiling Reveals Diversity of Stress Signal Transduction Cascades in Highly Penetrant Alzheimer's Disease Human Skin Fibroblasts
Molecular Profiling Reveals Diversity of Stress Signal Transduction Cascades in Highly Penetrant Alzheimer's Disease Human Skin Fibroblasts. Graziella Mendonsa, et al. PLoS One. 2009;4(2):e4655. PMC2644820, Figure 1

A. Schematic of the MAPK pathway. The MAPK pathway functions by sequential phosphorylation events: MAP3K→MAP2K→MAPK→substrates. The three MAPK modules consisting of JNK1/2, p38 and ERK1/2 are both indicators and mediators in stress responses. MAPKs regulate nuclear target genes through phosphorylation of multiple transcription factor substrates (TF) as well as membrane and cytoskeletal protein targets. B. Schematic of PS-1 and sites of familial AD mutations. Presenilin-1 (PS-1) functions as a key component in the gamma-secretase complex along with participants PS-2, nicastrin (NCT), anterior pharynx-defective phenotype 1 (APH-1) and PS enhancer-2 (PEN-2) . PS-1 has multiple transmembrane (TM) domains and the 3 sites of Familial AD (FAD) mutations investigated are positioned within their respective domains.
